Pathway: tricarboxylic acid cycle
Organism: Thermus aquaticus

Class: Carbohydrate metabolism

Sub-pathway: (S)-malate from fumarate
Step 1 of 1: Fumarate hydratase class II, gene fumC, UniProt Q60022, EC 4.2.1.2
  (S)-malate = fumarate + H2O [RHEA:12460]
  Location: Cytoplasm
  Evidence for the pathway: by sequence model
